A drug

Properties
  Formula: C10H8N6O
  Exact mass: 228.0760
  Mol weight: 228.21

Efficacy
  Antiallergic, Mediator release inhibitor

Class
  Anti-allergic agent
  DG01805  Mediator release inhibitor

Name of this drug: Pemirolast (INN)
KEGG drug D07476
Also called: Pemirox (TN)

Classification
  Drug groups > Anti-allergic agent > DG01805  Mediator release inhibitor > DG02929  Pemirolast

Comment
  Chemical structure group: DG02929
  Product (DG02929): D01088<JP>

Cross-references
  CAS: 69372-19-6
  PubChem: 96024435
  LigandBox: D07476
  NIKKAJI: J227.675E
